L-tryptophan biosynthesis in Corynebacterium jeikeium (strain K411)

Class: Amino-acid biosynthesis

Sub-pathway: L-tryptophan from chorismate
Step 2 of 5: Anthranilate phosphoribosyltransferase, gene trpD (jk0718), UniProt Q4JWC7, EC 2.4.2.18
  N-(5-phospho-beta-D-ribosyl)anthranilate + diphosphate = 5-phospho-alpha-D-ribose 1-diphosphate + anthranilate [RHEA:11768]
  Cofactors: Mg(2+)
  Function: Catalyzes the transfer of the phosphoribosyl group of 5-phosphorylribose-1-pyrophosphate (PRPP) to anthranilate to yield N-(5'-phosphoribosyl)-anthranilate (PRA).
  Evidence for the pathway: by sequence model
